Reaction: NADH + H+ + 2-Oxopentanoate <-> NAD+ + 2-Hydroxyvalerate (SABIO-RK)
MetaNetX Reaction: MNXR134068

Enterococcus faecalis: Acting on the CH-OH group of donors (EC 1.1). Source: Two forms of NAD-dependent D-mandelate dehydrogenase in Enterococcus faecalis IAM 10071 (PMID 11823242).
  - H+ + 2-Oxopentanoate + NADH => 2-Hydroxyvalerate + NAD+; pH 7.5, 30 °C; Vmax 0.00575 katal g^-1, Vmax/Km(2-Oxopentanoate) 2.033 katal M^-1 g^-1, Km(2-Oxopentanoate) 0.0028 M, concentration(NADH) 0.0001 M
  - 2-Oxopentanoate + H+ + NADH => 2-Hydroxyvalerate + NAD+; pH 7.5, 30 °C; concentration(NADH) 0.0001 M, Vmax/Km(2-Oxopentanoate) 5 katal M^-1 g^-1, Vmax 0.002 katal g^-1, Km(2-Oxopentanoate) 0.0004 M
Enterococcus faecalis: (R)-2-hydroxyacid dehydrogenase (EC 1.1.1.272). Source: A new family of D-2-hydroxyacid dehydrogenases that comprises D-mandelate dehydrogenases and 2-ketopantoate reductases (PMID 18391442).
  - H+ + 2-Oxopentanoate + NADH => NAD+ + 2-Hydroxyvalerate; rate law Michaelis-Menten; recombinant; pH 7.5, 30 °C; Vmax 0.002667 mol s^-1 g^-1, Km(2-Oxopentanoate) 0.0003 M, Vmax/Km(2-Oxopentanoate) 8.834 katal M^-1 g^-1
Geobacillus stearothermophilus: L-lactate dehydrogenase (EC 1.1.1.27), ldh (P00344). Source: Improved specificity toward substrates with positively charged side chains by site-directed mutagenesis of the L-lactate dehydrogenase of Bacillus stearothermophilus (PMID 7703235).
  - H+ + NADH + 2-Oxopentanoate => 2-Hydroxyvalerate + NAD+; kcat 13.6 ± 0.4 s^-1, Km(2-Oxopentanoate) 0.0066 ± 0.0006 M, concentration(2-Oxopentanoate) 0.00132 to 0.033 M, concentration(NADH) 0.0002 M, kcat/Km(2-Oxopentanoate) 2100 M^-1 s^-1
  - H+ + 2-Oxopentanoate + NADH => 2-Hydroxyvalerate + NAD+; concentration(2-Oxopentanoate) 0.00146 ± 0.0365 M, kcat/Km(2-Oxopentanoate) 2200 M^-1 s^-1, Km(2-Oxopentanoate) 0.0073 ± 0.0007 M, kcat 16.2 ± 0.6 s^-1, concentration(NADH) 0.0002 M
Geobacillus stearothermophilus: L-lactate dehydrogenase (EC 1.1.1.27), ldh (P00344). Source: Threonine 246 at the active site of the L-lactate dehydrogenase of Bacillus stearothermophilus is important for catalysis but not for substrate binding (PMID 8251493).
  - 2-Oxopentanoate + NADH + H+ => NAD+ + 2-Hydroxyvalerate; recombinant; pH 6, 25 °C; kcat 17 s^-1, kcat/Km(2-Oxopentanoate) 6500 M^-1 s^-1, Km(2-Oxopentanoate) 0.0026 M, concentration(NADH) 0.0002 M
  - NADH + 2-Oxopentanoate + H+ => 2-Hydroxyvalerate + NAD+; kcat/Km(2-Oxopentanoate) 2500 M^-1 s^-1, concentration(NADH) 0.0002 M, kcat 9.4 s^-1, Km(2-Oxopentanoate) 0.0037 M
  - H+ + NADH + 2-Oxopentanoate => NAD+ + 2-Hydroxyvalerate; Km(2-Oxopentanoate) 0.0042 M, kcat/Km(2-Oxopentanoate) 290 M^-1 s^-1, concentration(NADH) 0.0002 M, kcat 1.2 s^-1
  - NADH + 2-Oxopentanoate + H+ => 2-Hydroxyvalerate + NAD+; kcat/Km(2-Oxopentanoate) 87 M^-1 s^-1, kcat 0.6 s^-1, Km(2-Oxopentanoate) 0.0069 M, concentration(NADH) 0.0002 M
  - H+ + 2-Oxopentanoate + NADH => 2-Hydroxyvalerate + NAD+; kcat 0.09 s^-1, kcat/Km(2-Oxopentanoate) 1.8 M^-1 s^-1, concentration(NADH) 0.0002 M, Km(2-Oxopentanoate) 0.05 M
Lactobacillus delbrueckii subsp. bulgaricus: With NAD(+) or NADP(+) as acceptor (EC 1.1.1), hdhA (Q48534). Source: NAD(+)-dependent D-2-hydroxyisocaproate dehydrogenase of Lactobacillus delbrueckii subsp. bulgaricus. Gene cloning and enzyme characterization (PMID 7925358).
  - H+ + 2-Oxopentanoate + NADH => 2-Hydroxyvalerate + NAD+; recombinant; pH 7.5, 25 °C; kcat/Km(2-Oxopentanoate) 3.3e+05 M^-1 s^-1, Km(2-Oxopentanoate) 5.7e-05 M, kcat 19 s^-1, concentration(NADH) 0.0002 M
Lactobacillus pentosus: D-lactate dehydrogenase (EC 1.1.1.28), P26298. Source: D-lactate dehydrogenase is a member of the D-isomer-specific 2-hydroxyacid dehydrogenase family. Cloning, sequencing, and expression in Escherichia coli of the D-lactate dehydrogenase gene of Lactobacillus plantarum (PMID 1840590).
  - 2-Oxopentanoate + H+ + NADH => 2-Hydroxyvalerate + NAD+; recombinant; pH 7, 30 °C; Km(2-Oxopentanoate) 0.062 M, Vmax 0.0001579 mol s^-1 g^-1, concentration(NADH) 0.00012 M